EC 2.3.1.B25: octaketide synthase (BRENDA)
Reaction: 16 malonyl-CoA + 28 H+ = 16 CoA +
Synonyms: OKS, oktaketide synthase

Abe, I. Engineering of plant polyketide biosynthesis (2008), Chem. Pharm. Bull., 56, 1505-1514.
Organisms: Aloe arborescens
Protein: Q3L7F5
Natural substrates and products: 8 malonyl-CoA -> 8 CoA + 2,7-dihydroxy-5-[(4-hydroxy-2-oxo-2H-pyran-6-yl)methyl]-2-methyl-2,3-dihydro-4H-chromen-4-one + 2,7-dihydroxy-5-[(4-hydroxy-2-oxo-2H-pyran-6-yl)methyl]-5-methyl-2,3-dihydro-4H-chromen-4-one + 8 CO2 + H2O
Substrates and products: 8 malonyl-CoA -> 8 CoA + 2,7-dihydroxy-5-[(4-hydroxy-2-oxo-2H-pyran-6-yl)methyl]-2-methyl-2,3-dihydro-4H-chromen-4-one + 2,7-dihydroxy-5-[(4-hydroxy-2-oxo-2H-pyran-6-yl)methyl]-5-methyl-2,3-dihydro-4H-chromen-4-one + 8 CO2 + H2O (product: i.e. SEK4 and SEK4b); recombinant oktaketide synthase catalyzes sequential condensations of eight molecules of malonyl-CoA to yield a 1:4 mixture of aromatic octaketides, 2,7-dihydroxy-5-[(4-hydroxy-2-oxo-2H-pyran-6-yl)methyl]-2-methyl-2,3-dihydro-4H-chromen-4-one and 2,7-dihydroxy-5-[(4-hydroxy-2-oxo-2H-pyran-6-yl)methyl]-5-methyl-2,3-dihydro-4H-chromen-4-one, which are the longest polyketides generated by the structurally simple type III polyketide synthase. Recombinant oktaketide synthase accepts acetyl-CoA, resulting from decarboxylation of malonyl-CoA, as a starter substrate
Function: evolution (pentaketide chromone synthase is a plant-specific type III polyketide synthase that belongs to the chalcone synthase superfamily of type III polyketide synthases and grouped with other non-chalcone forming enzymes); the critical active-site residue 197, and the catalytic triad, Cys164, His303, and Asn336, are conserved in type III polyketide synthases, while the residues lining the active-site are exchanged to G197, L256, V338 (numbering in Madia sativa CHS). Active-site architecture of pentaketide chromone synthase compared to other type III polhaseyketide synt, crystal structure and hmology modeling, overview; physiological function (the oktaketide synthase is involved in the biosynthesis of anthrones and anthraquinones in the medicinal plant)
Variants: G207A (site-directed mutagenesis, the G207A mutant loses the octaketide-forming activity and yields the heptaketide aloesone in addition to 2,7-dihydroxy-5-[(4-hydroxy-2-oxo-2H-pyran-6-yl)methyl]-2-methyl-2,3-dihydro-4H-chromen-4-one/2,7-dihydroxy-5-[(4-hydroxy-2-oxo-2H-pyran-6-yl)methyl]-5-methyl-2,3-dihydro-4H-chromen-4-one); G207F (site-directed mutagenesis, the bulky substitution G207F mutant loses the octaketide-forming activity and yields the pentaketide 2,7-dihydroxy-5-methylchromone); G207L (site-directed mutagenesis, the bulky substitution G207F mutant loses the octaketide-forming activity and yields the pentaketide 2,7-dihydroxy-5-methylchromone); G207M (site-directed mutagenesis, OKS G207M mutant completely loses the octaketide-forming activity, but efficiently produces an unnatural pentaketide, 2,7-dihydroxy-5-methylchromone, from five molecules of malonyl-CoA, not a 5,7-diydroxy-5-methylchromne like the pentaketide chromone synthase, EC 2.3.1.216); G207T (site-directed mutagenesis, the G207T mutant loses the octaketide-forming activity and yields a hexaketide, 6-(2,4-dihydroxy-6-methylphenyl)-4-methoxy-2-pyrone, from six molecules of malonyl-CoA); G207W (site-directed mutagenesis, the mutant loses the octaketide-forming activity and yields a tetraketide, tetracetic acid lactone, along with the triketide, triacetic acid lactone, without the formation of an aromatic ring system); oktaketide synthase, EC 2.3.1.OKS, and pentaketide chromone synthase, EC 2.3.1.216, are not functionally interconvertible by the single amino acid switch at residue 207
Subunits: x * 44000, about, sequence calculation
Molecular weight: 44000 Da (x * 44000, about, sequence calculation)
Cloning: DNA and amino acid sequence determination and analysis, sequence comparison and phylogenetic analysis
Names used: OKS

Watanabe, K.; Praseuth, A.P.; Wang, C.C. A comprehensive and engaging overview of the type III family of polyketide synthases (2007), Curr. Opin. Chem. Biol., 11, 279-286.
Organisms: Aloe arborescens
Protein: Q3L7F5 (single gene)
Natural substrates and products: 8 malonyl-CoA -> 8 CoA + 2,7-dihydroxy-5-[(4-hydroxy-2-oxo-2H-pyran-6-yl)methyl]-2-methyl-2,3-dihydro-4H-chromen-4-one + 2,7-dihydroxy-5-[(4-hydroxy-2-oxo-2H-pyran-6-yl)methyl]-5-methyl-2,3-dihydro-4H-chromen-4-one + 8 CO2 + H2O; the oktaketide synthase reaction is also catalyzed by chalcone synthase (EC 2.3.1.74) mutant T197G/G256L/S338V, CHS containing a double point mutation G256L/S338V not only accepts 4coumaroyl-CoA but also biosynthesizes octaketides SEK4 and 4b, exhausting eight malonyl-CoAs
Substrates and products: 8 malonyl-CoA -> 8 CoA + 2,7-dihydroxy-5-[(4-hydroxy-2-oxo-2H-pyran-6-yl)methyl]-2-methyl-2,3-dihydro-4H-chromen-4-one + 2,7-dihydroxy-5-[(4-hydroxy-2-oxo-2H-pyran-6-yl)methyl]-5-methyl-2,3-dihydro-4H-chromen-4-one + 8 CO2 + H2O (product: i.e. SEK4 and SEK4b)
Function: evolution (pentaketide chromone synthase is a plant-specific type III polyketide synthase that belongs to the chalcone synthase superfamily of type III polyketide synthases); active site structure of wild-type and mutant enzymes, overview. Amino acid residue at position 197 in the active site governs the chain length of the polyketide. Leucine at position 256 in the active site for both OKS and PCS influences the substrate preference for malonyl-CoA as a starting unit, while a glycine residue located in the same position and found in the catalytic pocket of chalcone synthase can possibly compel the enzyme to readily accept 4-coumaroyl-CoA as a starting unit
Variants: G197A (site-directed mutagenesis, the mutant enzyme shows altered activity compared to the wild-type enzyme producing heptaketides); G197T (site-directed mutagenesis, the mutant enzyme shows altered activity compared to the wild-type enzyme producing hexaketides); G197W (site-directed mutagenesis, the mutant enzyme shows altered activity compared to the wild-type enzyme producing tri- and pentaketides); generation molecularly diverse plant type III polyketides through rational engineering of the oktaketide synthase active site
Application: molecular biology (use of octaketide synthase for rational biosynthetic engineering to generate molecular diversity and pursue innovative, biologically potent compounds)
Names used: OKS; oktaketide synthase

Lee, Y.S.; Ju, H.K.; Kim, Y.J.; Lim, T.G.; Uddin, M.R.; Kim, Y.B.; Baek, J.H.; Kwon, S.W.; Lee, K.W.; Seo, H.S.; Park, S.U.; Yang, T.J. Enhancement of anti-inflammatory activity of Aloe vera adventitious root extracts through the alteration of primary and secondary metabolites via salicylic acid elicitation (2013), PLoS ONE, 8, e82479.
Organisms: Aloe vera
Expression: up-regulated (treatment with salicylic acid leads to increased expression of octaketide synthase genes and decreases in malonyl-CoA, with concomitant accumulation of Aloe emodin and chrysophanol)
Source tissue: root (adventitious root)

Andersen-Ranberg, J.; Kongstad, K.T.; Nafisi, M.; Staerk, D.; Okkels, F.T.; Mortensen, U.H.; Lindberg Moeller, B.; Frandsen, R.J.N.; Kannangara, R. Synthesis of C-glucosylated octaketide anthraquinones in Nicotiana benthamiana by using a multispecies-based biosynthetic pathway (2017), ChemBioChem, 18, 1893-1897 .
Organisms: Aloe arborescens
Protein: Q3L7F5
Natural substrates and products: 16 malonyl-CoA + 28 H+ -> 16 CoA + 2,7-dihydroxy-5-[(4-hydroxy-2-oxo-2H-pyran-6-yl)methyl]-2-methyl-2,3-dihydro-4H-chromen-4-one + 2,7-dihydroxy-5-[(4-hydroxy-2-oxo-2H-pyran-6-yl)methyl]-5-methyl-2,3-dihydro-4H-chromen-4-one + 16 CO2 + 16 H2O
Substrates and products: enzyme AaOKS, which is related to the chalcone synthase (CHS) gene family, catalyzes the formation of a linear octaketide, solely by using malonyl-CoA as a substrate. Aloesone is formed by spontaneous cyclization of a linear heptaketide chain made from seven malonyl-CoA units
Function: physiological function (together with the C-glucosylated aloesone, aloesin, octaketide anthraquinones, such as aloe emodin occur naturally in Aloe arborescens and their in planta formation is thought to involve a ketoreductase or cyclases that utilize linear octaketides as substrates)
Variants: biosynthesis of the C-glucosylated anthraquinone, dcII, a precursor for carminic acid, using a combination of enzymes derived from Aloe arborescens, Streptomyces sp. R1128, and the insect Dactylopius coccus. The pathway, which consists of AaOKS, StZhuI, StZhuJ, and DcUGT2, presents an alternative biosynthetic approach for the production of polyketides by using a type III polyketide synthase (PKS) and tailoring enzymes originating from a type II PKS system. Transient expression in Nicotiana benthamiana. Method, detailed overview
Cloning: transient functional recombinant expression in Nicotiana benthamiana, coexpression with genes StZhuI and StZhuJ from Streptomyces sp., and DcUGT2 from Dactylopius coccus
Application: synthesis (the enzyme can be used in the production of carminic acid, a C-glucosylated octaketide anthraquinone and the main constituent of the natural dye carmine (E120). Carmine possesses unique coloring, stability, and solubility properties)
Names used: AaOKS; OKS

Cohen, D.; Townsend, C. A dual role for a polyketide synthase in dynemicin enediyne and anthraquinone biosynthesis (2018), Nat. Chem., 10, 231-236 .
Organisms: Micromonospora chersina, Micromonospora chersina NRRL B-24756
Protein: pksE (Q84HI8) [Micromonospora chersina, Micromonospora chersina NRRL B-24756]
Natural substrates and products: enzyme DynE8 makes 2, which is proposed to form the dynemicin enediyne and anthraquinone in the presence of accessory enzymes, and heptaene 1 in the presence of its native TE, DynE7. The end product is enediyne 3, synthesis pathway, overview [Micromonospora chersina, Micromonospora chersina NRRL B-24756]
Function: metabolism (dual role for the octaketide synthase (OKS) in dynemicin enediyne and anthraquinone biosynthesis. An analysis of enediyne PKSs with their cognate thioesterases (TEs) from five different enediyne producers demonstrates production of heptaene 1 as their major product. Mixed-and-matched PKSs and TEs from 9- and 10-membered systems also produce 1, suggesting a convergent model of biosynthesis for this family of natural products. Despite the common production of 1 in enediyne systems, it is eliminated as a possible on-pathway precursor to the enediyne core. The calicheamicin enediyne PKS, CalE8, and the C-1027 TE are shown to make heptaene, but CalE8 is previously demonstrated to not restore antibiotic production in a C-1027 enediyne PKS knockout strain, leading to the conclusion that 1 is a shunt product of enediyne biosynthesis. The programmed product of the enediyne PKS is enzyme-bound beta-hydroxyhexaene 2) [Micromonospora chersina]; the enediyne antitumor antibiotics are a family of cytotoxic natural products distinguished by their 9- or 10-membered carbocyclic core structure containing a double bond flanked by two triple bonds [Micromonospora chersina]; physiological function (the dynemicin enediyne PKS, DynE8, plays a dual role in the biosynthesis of both the enediyne and the anthraquinone halves of the molecule. DynE8 produces the core scaffolds of both the enediyne and anthraquinone) [Micromonospora chersina]
Variants: individual inactivation of all potential PKS-encoding genes using CRISPR-Cas9 method, the knockouts fail to identify the anthraquinone PKS, identification of dynemicin enediyne PKS, DynE8 [Micromonospora chersina]
Cloning: gene pksE, DNA and amino acid sequence determination and analysis [Micromonospora chersina]
Names used: DynE8 [Micromonospora chersina]; enediyne PKS [Micromonospora chersina]; enediyne polyketide synthase [Micromonospora chersina]; OKS [Micromonospora chersina]; PksE [Micromonospora chersina]; PksE (UniProt) [Micromonospora chersina]

Frandsen, R.J.N.; Khorsand-Jamal, P.; Kongstad, K.T.; Nafisi, M.; Kannangara, R.M.; Staerk, D.; Okkels, F.T.; Binderup, K.; Madsen, B.; Moller, B.L.; Thrane, U.; Mortensen, U.H. Heterologous production of the widely used natural food colorant carminic acid in Aspergillus nidulans (2018), Sci. Rep., 8, 12853 .
Organisms: Aloe arborescens
Protein: Q3L7F5
Natural substrates and products: 16 malonyl-CoA + 28 H+ -> 16 CoA + 2,7-dihydroxy-5-[(4-hydroxy-2-oxo-2H-pyran-6-yl)methyl]-2-methyl-2,3-dihydro-4H-chromen-4-one + 2,7-dihydroxy-5-[(4-hydroxy-2-oxo-2H-pyran-6-yl)methyl]-5-methyl-2,3-dihydro-4H-chromen-4-one + 16 CO2 + 16 H2O
Substrates and products: the plant type III polyketide synthase, oktaketide synthase (OKS) forms a non-reduced linear octaketide
Function: metabolism (the enzyme OKS catalyzes the first step in carminic acid biosynthesis. Proposed biosynthetic pathway for formation of carminic acid and the required enzymatic steps. Formation of pathway intermediate flavokermesic acid anthrone can theoretically be achieved via either a one-step or two-step process, overview)
Variants: formation of the tricyclic core of carminic acid is achieved via a two-step process wherein a plant type III polyketide synthase (PKS) forms a non-reduced linear octaketide, which subsequently is folded into the desired flavokermesic acid anthrone (FKA) structure by a cyclase and a aromatase from a bacterial type II PKS system. The formed FKA is oxidized to flavokermesic acid and kermesic acid, catalyzed by endogenous A. nidulans monooxygenases, and further converted to dcII and carminic acid by the Dactylopius coccus C-glucosyltransferase DcUGT2. The establishment of a functional biosynthetic carminic acid pathway in Aspergillus nidulans serves as an important step towards industrial-scale production of carminic acid via liquid-state fermentation using a microbial cell factory. Method optimization, overview. Deletion of the gene clusters that are responsible for formation of the major endogenous PKS products in Aspergillus nidulans improves the potential of Aspergillus nidulans as a cell factory for heterologous production of polyketides. Specifically, the gene clusters for production of asperthecin, onodictyphenone, and sterigmatocystin are eliminated as well as the genes responsible for green conidia pigment formation, wA and yA, were eliminated in a non-homologous endjoining defficient Aspergillus nidulans background. Besides the expected lack of conidial pigments, the resulting strain NID2252 does not display any visible effects on morphology and fitness
Cloning: recombinant expression of the gene encoding wild-type enzyme OKS in Aspergillus nidulans strain NID2252 controlled by the Aspergillus nidulans gpdA promoter as a single copy. Construction of a strain co-expressing OKS with ZhuI, which encodes the cyclases that catalyzes formation of the C7-C12 first ring closure. This strain shows 2.5, 2.2, and 2.1fold increases in flavokermesic acid, SEK4, and dehydro-SEK4 levels, respectively, compared to expression of OKS alone. This increase is 60% higher than what is observed with the strains expressing OKS in combination with either ZhuI (UniProt ID Q9F6D3) or ZhuJ (UniProt ID Q9F6D2), respectively, indicating that the cyclase and aromatase, in an additive manner, are able to increase the flux in the artificial de novo pathway towards the desired product, flavokermesic acid
Application: synthesis (the enzyme OKS can be used in the heterologous production of the widely used natural food colorant carminic acid in Aspergillus nidulans, method, overview)
Names used: plant type III OKS; plant type III polyketide synthase